ZFAND5 (zinc finger, AN1-type domain 5)
Signalling relations curated in SPIKE. Organism: Homo sapiens.

Interacts with: PSMD6 (IP) [PMID 16424905]; UBC (IP) [PMID 16424905]; RAD23B [PMID 16424905]; IKBKG (IP) [PMID 16189514]